MNXR168251: tRNA (cytosine(38)-C(5))-methyltransferase

Reaction: cytidine(38) in tRNA + S-adenosyl-L-methionine = 5-methylcytidine(38) in tRNA + S-adenosyl-L-homocysteine
Not balanced or not checked.
Compounds:
- cytidine(38) in tRNA (MNXM1090032; rheaG:10299)
- S-adenosyl-L-methionine (MNXM1363767; chebi:59789), C15H23N6O5S, charge 1, SMILES C[S+](CC[C@H]([NH3+])C(=O)[O-])C[C@H]1O[C@@H](N2C=NC3=C2N=CN=C3N)[C@H](O)[C@@H]1O
- 5-methylcytidine(38) in tRNA (MNXM1090033; rheaG:10300)
- S-adenosyl-L-homocysteine (MNXM1102167; chebi:57856), C14H20N6O5S, charge 0, SMILES NC1=NC=NC2=C1N=CN2[C@@H]1O[C@H](CSCC[C@H]([NH3+])C(=O)[O-])[C@@H](O)[C@H]1O
EC numbers: 2.1.1.204 (tRNA (cytosine(38)-C(5))-methyltransferase)

The same reaction in each source database:
- Rhea 42956: cytidine(38) in tRNA + S-adenosyl-L-methionine = 5-methylcytidine(38) in tRNA + S-adenosyl-L-homocysteine + H(+)
